Ortholog: laminin, beta 1
KEGG ortholog K05636
Symbol: LAMB1

[Pathways]
- PI3K-Akt signaling pathway (map04151)
- Focal adhesion (map04510)
- ECM-receptor interaction (map04512)
- Integrin signaling (map04518)
- Toxoplasmosis (map05145)
- Amoebiasis (map05146)
- Human papillomavirus infection (map05165)
- Pathways in cancer (map05200)
- Small cell lung cancer (map05222)

[Diseases]
- Lissencephaly (H00268)
- Leukoencephalopathy without lacunae, adult-onset (H03113)

[Genes in model organisms]
- Homo sapiens (human): LAMB1
- Mus musculus (house mouse): Lamb1
- Drosophila melanogaster (fruit fly): LanB1
- Caenorhabditis elegans (nematode): lam-1
- Rattus norvegicus (rat): Lamb1
- Danio rerio (zebrafish): lamb1a, lamb1b

[References]
- Pikkarainen T et al. Human laminin B1 chain. A multidomain protein with gene (LAMB1) locus in the q22 region of chromosome 7. J Biol Chem 262:10454-62 (1987) PMID:3611077
- Durbeej M. Laminins. Cell Tissue Res 339:259-68 (2010) doi:10.1007/s00441-009-0838-2
